EGFR (epidermal growth factor receptor) (part 3 of 3)
Homo sapiens, CollecTRI2

Regulator class: candidate transcription cofactor
Content: signed links from curated resources and from text mining of abstracts (ExTRI2); counts in brackets are statements of an increase or a decrease

Repressed targets, continued:
- TNFRSF10A: ExTRI2 (2 up, 4 down); PMID 33664875, 34233230
- GATA4: ExTRI2; PMID 30713819
- TET1: ExTRI2 (1 up, 5 down); PMID 28776568, 27346347
- MIR145: ExTRI2 (1 up, 14 down); PMID 21653642, 24535036, 23879998, 28564633, 32170633
- FSCN1: ExTRI2 (1 up, 1 down); PMID 29371698, 21562037, 20502940, 38145448
- RMDN3: ExTRI2; PMID 25862004
- HSPA8: ExTRI2; PMID 26146591
- IER3: ExTRI2 (1 up, 1 down); PMID 26986830, 17466351
- HSPA4: ExTRI2 (0 up, 4 down); PMID 29156817, 29524558, 26146591
- IFNGR1: ExTRI2; PMID 25972070
- CFL1: ExTRI2 (1 up, 1 down); PMID 22120634, 26933809, 33633298, 24425731
- BCL2L11: ExTRI2 (10 up, 17 down); PMID 30518879, 24068620, 16582597, 19881544, 28202526, 36547690, 12844146, 24493201 and 17 more
- ACKR3: ExTRI2 (0 up, 3 down); PMID 30935067, 31273063
- GPX4: ExTRI2; PMID 32704041, 36090628, 35693278
- CASP8: ExTRI2; PMID 22722337
- BCL6: ExTRI2 (0 up, 2 down); PMID 32234966
- DNMT3A: ExTRI2; PMID 24639330
- FGFR2: ExTRI2 (5 up, 4 down); PMID 29262586, 21152424, 25512530, 31027181, 32234966
- CCL27: ExTRI2 (1 up, 3 down); PMID 24710735, 18025475
- ANXA5: ExTRI2; PMID 29784046
- P2RY2: ExTRI2; PMID 19996104
- DDX53 (DEAD-box helicase 53): ExTRI2; PMID 26883907, 37735252
- STC2: ExTRI2 (0 up, 2 down); PMID 31162839
- ABCC5: ExTRI2; PMID 28927112
- TXK: ExTRI2 (1 up, 2 down); PMID 33396393, 33305427, 22261334, 29805656, 27270042
- BCL2L2 (BCL2 like 2): ExTRI2 (1 up, 1 down); PMID 16472596, 22219213
- PMAIP1 (phorbol-12-myristate-13-acetate-induced protein 1): ExTRI2 (1 up, 1 down); PMID 23185274, 25756510
- PDGFRB: ExTRI2 (0 up, 2 down); PMID 27790245, 23533263
- CCL26: ExTRI2; PMID 22552355
- H19: ExTRI2 (0 up, 2 down); PMID 36948327
- MIR203A: ExTRI2; PMID 30190798, 25004126, 24286402, 23552555
- HP: ExTRI2 (1 up, 1 down); PMID 28641303, 25268936
- SSTR5: ExTRI2; PMID 21190959
- NKX2-1: ExTRI2 (1 up, 5 down); PMID 25609130, 26556242, 24922693, 30314701, 25878335, 31196060
- CAV1: ExTRI2 (4 up, 5 down); PMID 18507034, 29163047, 19288272, 22411794, 14706341, 16152586, 36339256, 18032821
- ITGAV: ExTRI2 (0 up, 2 down); PMID 33287873, 31316001
- IVL: ExTRI2 (1 up, 1 down); PMID 28764725, 28808357, 15304097
- DSG2: ExTRI2 (0 up, 3 down); PMID 16820949, 35392784, 18987342
- ARG1: ExTRI2 (1 up, 1 down); PMID 28263971, 27507810
- CDH1: ExTRI2 (18 up, 38 down); PMID 22569238, 37243482, 7826368, 23764753, 23142284, 33231090, 20562913, 17406365 and 47 more
- RRM1: ExTRI2 (1 up, 1 down); PMID 24994038, 21394302, 25667646, 22569898, 26842788
- GDE1: ExTRI2; PMID 22583478
- ITGB3 (integrin subunit beta 3): ExTRI2 (1 up, 1 down); PMID 36217893, 25002598
- TBX1: ExTRI2; PMID 8898244
- IL4: ExTRI2; PMID 35932642
- YWHAZ: ExTRI2; PMID 33123465
- ADARB1: ExTRI2; PMID 31968217
- ATG12: ExTRI2; PMID 28165387
- SLC2A3: ExTRI2; PMID 29664658
- CD9: ExTRI2; PMID 33135714
- DEPTOR: ExTRI2 (0 up, 2 down); PMID 26896556
- GRK3: ExTRI2; PMID 22086906
- PHPT1: ExTRI2; PMID 35411430
- BCL11B: ExTRI2; PMID 23015591
- FLT3: ExTRI2; PMID 26030179, 36007218
- LRRK1 (leucine rich repeat kinase 1): ExTRI2; PMID 22337768
- KCNA3: ExTRI2 (0 up, 2 down); PMID 9348331
- NR1I3: ExTRI2 (1 up, 5 down); PMID 30364229, 23652203, 23652202, 29269410, 30361333, 27458090, 27693619, 29329451
- PINK1: ExTRI2; PMID 32467173
- PPARA: ExTRI2; PMID 37171232
- HLA-A: ExTRI2 (0 up, 3 down); PMID 25972070
- TSSC4: ExTRI2; PMID 34530675
- IL6R: ExTRI2 (1 up, 1 down); PMID 27561911, 24047696
- CRMP1: ExTRI2; PMID 28202526
- XBP1: ExTRI2 (1 up, 1 down); PMID 17992665, 30414263
- ATF4: ExTRI2 (3 up, 1 down); PMID 37025861
- TWIST1: ExTRI2 (7 up, 4 down); PMID 17909010, 28544624, 26071255, 37844343, 22272264, 26515726, 20798686, 29455655
- AKT3: ExTRI2; PMID 22494416
- ANXA7: ExTRI2; PMID 19602687
- IHH: ExTRI2; PMID 34773433
- NEK2: ExTRI2 (0 up, 2 down); PMID 32761510
- UCA1: ExTRI2; PMID 26160838
- SFN: ExTRI2; PMID 20426488
- CD55: ExTRI2 (1 up, 1 down); PMID 36271172
- CDKN1B: ExTRI2 (3 up, 13 down); PMID 20144468, 14551192, 22230616, 21109589, 8706005, 27587395, 23022473, 12187077 and 9 more
- IGFBP7: ExTRI2; PMID 30609749
- IL24 (interleukin 24): ExTRI2; PMID 18281516
- GAPDH (glyceraldehyde-3-phosphate dehydrogenase): ExTRI2; PMID 17922974
- MIR524: ExTRI2 (1 up, 1 down); PMID 28778566
- AXL: ExTRI2 (4 up, 13 down); PMID 32818762, 27899998, 34572484, 28749535, 33396393, 36169649, 31497246, 23972815 and 13 more
- ITGA1: ExTRI2; PMID 32813746
- GPRC5A: ExTRI2; PMID 25311788
- POPDC1: ExTRI2 (0 up, 2 down); PMID 28807821
- ADORA2A: ExTRI2; PMID 28060732
- COX8A (cytochrome c oxidase subunit 8A): ExTRI2 (1 up, 1 down); PMID 15290895, 19840943
- CAP1: ExTRI2; PMID 10471533
- CCNA1: ExTRI2; PMID 21703280
- CYP1A2 (cytochrome P450 family 1 subfamily A member 2): ExTRI2; PMID 26953171
- GCNT1: ExTRI2; PMID 12600830
- FOXD3: ExTRI2; PMID 37151068
- CLDN7: ExTRI2; PMID 38131227
- CXCL10: ExTRI2 (3 up, 10 down); PMID 12819035, 24838750, 18941244, 34985967, 28387727, 36612121, 21967610, 15814736 and 2 more
- LPCAT1: ExTRI2; PMID 35399731
- NOTCH1: ExTRI2 (6 up, 11 down); PMID 18604200, 20077907, 21555376, 23916913, 19398252, 26967479, 36411521, 20193370 and 7 more
- SCRN1: ExTRI2 (1 up, 2 down); PMID 26883194
- TIGIT: ExTRI2; PMID 31921216
- EEF2: ExTRI2 (0 up, 2 down); PMID 9210396, 10736626
- FOXA2: ExTRI2 (0 up, 6 down); PMID 16980555, 25287927, 23915402, 22103442, 32034274
- TNFRSF11B (TNF receptor superfamily member 11b): ExTRI2 (0 up, 2 down); PMID 23349978, 21887704
- ESRRB: ExTRI2; PMID 25650115
- NT5DC2: ExTRI2; PMID 32382041
- MAP3K7: ExTRI2 (0 up, 2 down); PMID 19393267
- DIO3: ExTRI2; PMID 28875931
- ELN: ExTRI2 (0 up, 10 down); PMID 11889128, 12882762, 16473861, 24561579, 18441095
- BRD4: ExTRI2 (1 up, 3 down); PMID 36333293, 34074211
- ESR1: ExTRI2 (3 up, 3 down); PMID 21607585, 18832099, 32042339, 17308128, 8828492, 10810301, 16585219, 12687010 and 4 more
- MIR26A1: ExTRI2; PMID 28393839, 27285768
- GAS6: ExTRI2 (1 up, 2 down); PMID 23274063, 34254585, 22751098
- MTSS1: ExTRI2; PMID 36810288
- OGG1: ExTRI2; PMID 35269445, 25711499
- SIRPA: ExTRI2; PMID 33299654
- CDC73: ExTRI2; PMID 30268447
- IFNG (interferon gamma): ExTRI2 (1 up, 1 down); PMID 25658629, 37759950, 36657561
- LAMP1: ExTRI2 (0 up, 2 down); PMID 29760085, 30118375
- CLDND1: ExTRI2; PMID 35892692
- SLPI: ExTRI2; PMID 15642791, 36284372, 32745124
- CD24: ExTRI2 (1 up, 1 down); PMID 36529523, 28791489, 35725558
- F11R: ExTRI2; PMID 20932985
- SREBF2: ExTRI2; PMID 37171232
- PPARGC1A: ExTRI2 (2 up, 2 down); PMID 17116659, 29556289, 27875304, 35837779
- CHIA: ExTRI2 (5 up, 1 down); PMID 18824549, 27507810
- VDR (vitamin D receptor): ExTRI2 (0 up, 8 down); PMID 25212605, 18216322, 25324357, 24217116
- TRIM32: ExTRI2 (0 up, 2 down); PMID 31621984
- GAS5: ExTRI2; PMID 23374632
- KRT18: ExTRI2; PMID 20049563, 24816687
- MIR200C: ExTRI2 (2 up, 3 down); PMID 29751044, 33396457, 25058589, 33671000, 25277203
- ACAT1: ExTRI2 (1 up, 1 down); PMID 22265725
- FUT3: ExTRI2; PMID 32203567
- DYRK1A: ExTRI2; PMID 36341365
- DGKH: ExTRI2; PMID 23572183
- SERPINB5: ExTRI2; PMID 12127964, 20426488, 27447178
- SEMA7A: ExTRI2 (1 up, 1 down); PMID 30568033
- GSK3B (glycogen synthase kinase 3 beta): ExTRI2 (2 up, 4 down); PMID 23506429, 20734923, 37486965, 22494416, 28498520, 32276600, 26739349, 27010855
- CCNB1: ExTRI2; PMID 33199443
- SLU7: ExTRI2 (0 up, 2 down); PMID 19664633
- FGL1: ExTRI2; PMID 32778129
- JAK1: ExTRI2; PMID 34487971
- NRAS: ExTRI2 (4 up, 1 down); PMID 25915403, 26030179, 26323931, 29700411, 32162812, 31320401, 36007218, 21427555
- ROR1: ExTRI2; PMID 31125641, 25806291, 30894682
- LRIG1 (leucine rich repeats and immunoglobulin like domains 1): ExTRI2 (0 up, 3 down); PMID 30314701, 16168117, 17851870
- NNMT (nicotinamide N-methyltransferase): ExTRI2; PMID 35387964
- BMP4: ExTRI2; PMID 30153566
- BECN1: ExTRI2 (1 up, 3 down); PMID 25821789, 28390259, 31639425, 25619386
- MIR183: ExTRI2; PMID 26170125
- BAX: ExTRI2 (6 up, 12 down); PMID 16472596, 25477514, 22219213, 38146687, 17615176, 17487368, 12839682, 10628370 and 12 more
- TLR2: ExTRI2 (1 up, 5 down); PMID 16115866, 18403779, 29386833
- FOXO6: ExTRI2; PMID 25686219
- NUP62: ExTRI2 (1 up, 2 down); PMID 33486901, 28390259
- RAD50: ExTRI2 (1 up, 1 down); PMID 23548265, 28801308
- SLC1A5: ExTRI2 (1 up, 3 down); PMID 27450723, 34054543, 28823958
- FOXO3: ExTRI2 (1 up, 7 down); PMID 32370496, 30518879, 21109589, 23860688, 35463301, 24314213, 33224867, 26470790 and 1 more
- IPO13: ExTRI2 (1 up, 1 down); PMID 33082305
- HLA-G: ExTRI2; PMID 34625582
- SH3GL2: ExTRI2; PMID 24854121
- SNAP25: ExTRI2; PMID 18813355
- GFAP: ExTRI2 (3 up, 2 down); PMID 7714612, 29228391, 9821170, 30311190, 12882691
- ABCC2: ExTRI2 (1 up, 1 down); PMID 25813982
- SLC12A2: ExTRI2 (1 up, 1 down); PMID 18400987, 26559081
- FGFR3: ExTRI2 (4 up, 4 down); PMID 23744832, 21152424, 35810049
- LANCL2 (LanC like glutathione S-transferase 2): ExTRI2 (0 up, 2 down); PMID 33568630
- HSPG2: ExTRI2; PMID 7962064
- SKP2 (S-phase kinase associated protein 2): ExTRI2 (2 up, 2 down); PMID 21458521, 30877106, 29749454
- DPYD: ExTRI2 (1 up, 2 down); PMID 27268079, 24405586, 26475168
- CYLD: ExTRI2; PMID 33952719, 23347154
- JAK3: ExTRI2; PMID 32234966
- AGTR1: ExTRI2 (0 up, 2 down); PMID 29365274
- EIF3A: ExTRI2; PMID 1974718, 1672040
- ENG: ExTRI2; PMID 23989136
- CCR7: ExTRI2 (0 up, 2 down); PMID 31892990, 27683110
- ETV6 (ETS variant transcription factor 6): ExTRI2 (0 up, 3 down); PMID 27746161, 29455655
- NME1: ExTRI2; PMID 10664247
- PTPA: ExTRI2 (1 up, 2 down); PMID 26671085, 25344882
- PLK1: ExTRI2 (1 up, 1 down); PMID 37916740, 23374632, 37853986
- BRCA1: ExTRI2 (1 up, 2 down); PMID 21394302, 30008919, 30872465, 23407556, 33070053, 34589994, 22569898, 24452282 and 1 more
- STYK1: ExTRI2 (0 up, 2 down); PMID 35840561
- CT45A2 (cancer/testis antigen family 45 member A2): ExTRI2; PMID 31322286
- FGFR1: ExTRI2 (5 up, 8 down); PMID 30562682, 23552882, 25512530, 31097086, 31324888, 36007218, 30639621, 32873635 and 2 more
- UBA7: ExTRI2; PMID 24445050
- MUC17 (mucin 17, cell surface associated): ExTRI2 (1 up, 1 down); PMID 36778111, 25562511
- NRG4: ExTRI2; PMID 17101554
- FHIT: ExTRI2; PMID 16510588, 17374991
- PNPT1 (polyribonucleotide nucleotidyltransferase 1): ExTRI2; PMID 22815474
- ULBP1: ExTRI2 (1 up, 9 down); PMID 21499124, 21951556
- MCAM: ExTRI2; PMID 30480362
- KISS1: ExTRI2; PMID 34620174
- PGP: ExTRI2; PMID 37584258, 26722437
- PRODH: ExTRI2; PMID 17992665
- CALCR: ExTRI2; PMID 37693440
- PDCD1: ExTRI2 (2 up, 2 down); PMID 25801750, 35873032, 32852209, 30221065, 31921216, 28635230
- TRIM59: ExTRI2 (1 up, 1 down); PMID 29386185, 30902544
- CD59: ExTRI2 (1 up, 1 down); PMID 36271172
- FSD1 (fibronectin type III and SPRY domain containing 1): ExTRI2 (0 up, 2 down); PMID 26071255, 30114862
- FOXN1: ExTRI2; PMID 19729838
- DHRS7: ExTRI2; PMID 35804847
- SALL4 (spalt like transcription factor 4): ExTRI2 (2 up, 2 down); PMID 29691367, 27867542
- NPPC: ExTRI2 (1 up, 4 down); PMID 24740605, 22987720
- CCNE1: ExTRI2; PMID 33199443
- PLD2: ExTRI2 (1 up, 2 down); PMID 12446727, 20176813
- RHBDF2: ExTRI2 (1 up, 1 down); PMID 37271223, 28268192
- ABHD11 (abhydrolase domain containing 11): ExTRI2; PMID 31568657, 38146687
- PLAGL1: ExTRI2 (0 up, 2 down); PMID 10597250, 12849999
- ADORA1: ExTRI2; PMID 33388477
- APOA1: ExTRI2; PMID 35274478
- IGFBP2: ExTRI2 (0 up, 2 down); PMID 10969784, 7526702
- PHGDH: ExTRI2 (0 up, 2 down); PMID 29556358, 33664874
- ACE2: ExTRI2 (0 up, 3 down); PMID 36077610, 32577652, 34274504, 28433633, 37402592
- LRIG2: ExTRI2 (0 up, 2 down); PMID 31988476, 28943909
- SMO: ExTRI2; PMID 36007218, 26124204
- ERRFI1: ExTRI2 (1 up, 10 down); PMID 19674104, 17585012, 29336487, 33806040, 34298655, 24425048, 22193779, 29714661 and 6 more
- EIF2AK2: ExTRI2; PMID 29036202
- NPR2: ExTRI2 (0 up, 3 down); PMID 26880031, 34571396, 23787120
- WEE1: ExTRI2 (0 up, 2 down); PMID 31387179, 32307447
- MAP1LC3A: ExTRI2 (0 up, 2 down); PMID 28390259
- SACK1A: ExTRI2 (1 up, 1 down); PMID 22886303
- FOXP1: ExTRI2 (1 up, 2 down); PMID 24436148
- THBS1 (thrombospondin 1): ExTRI2 (2 up, 2 down); PMID 30909065, 12839972, 35001873, 24304333, 23350987
- NFIX: ExTRI2; PMID 21791633
- LAG3: ExTRI2 (1 up, 1 down); PMID 33508527, 31921216
- GRHL3: ExTRI2; PMID 27980063
- SLC22A6: ExTRI2 (1 up, 1 down); PMID 31341083, 28493713, 15107594
- LINC01089: ExTRI2; PMID 31062668
- YPEL5 (yippee like 5): ExTRI2; PMID 29221754
- HSPD1: ExTRI2; PMID 26146591
- CBR1: ExTRI2 (0 up, 5 down); PMID 21469975, 17575121, 23430757, 27010855
- MDM2: ExTRI2 (1 up, 1 down); PMID 11299733, 29992578, 27781158
- KIAA1755: ExTRI2 (1 up, 1 down); PMID 20004474, 19614676
- BMI1: ExTRI2 (1 up, 2 down); PMID 22384257, 33764690, 30885551, 35794816
- CLDN3 (claudin 3): ExTRI2 (1 up, 1 down); PMID 16688762, 28160565
- IL12B: ExTRI2 (1 up, 1 down); PMID 27683110, 27191929
- NFASC: ExTRI2; PMID 23681769
- ILK: ExTRI2; PMID 18381447, 30473379
- CCL17: ExTRI2 (2 up, 3 down); PMID 17023689, 32608482, 25834353, 17548604
- PRNP: ExTRI2; PMID 27641601
- BHLHA15: ExTRI2; PMID 35741092
- HSP90B1: ExTRI2; PMID 26146591
- SESN3: ExTRI2; PMID 27881463
- YPEL1 (yippee like 1): ExTRI2; PMID 29221754
- NPPB: ExTRI2 (1 up, 1 down); PMID 14645255, 22291909
- BNIP3L: ExTRI2 (0 up, 2 down); PMID 16166289
- NPPA: ExTRI2 (1 up, 1 down); PMID 20501636, 22291909
- HHLA2 (HHLA2 member of B7 family): ExTRI2; PMID 30106102, 27553831, 32853956
- NELL2: ExTRI2; PMID 15257099
- MIR539: ExTRI2; PMID 31299862
- HDAC6: ExTRI2 (1 up, 1 down); PMID 37916740, 25746105, 23405166
- HUWE1: ExTRI2; PMID 35794816
- MARVELD3: ExTRI2; PMID 29150923
- CSN2: ExTRI2 (0 up, 3 down); PMID 2196443, 8424907, 18653779
- TERT: ExTRI2; PMID 23230144, 36270249, 30124908
- CTSD: ExTRI2; PMID 35563171
- PDCD4 (programmed cell death 4): ExTRI2; PMID 32804243, 22766763, 24331411
- FUT2: ExTRI2; PMID 32203567
- DCTN6: ExTRI2 (8 up, 16 down); PMID 20144468, 12438278, 23022473, 11706397, 12855621, 23106397, 12187077, 23506429 and 15 more
- CTLA4: ExTRI2; PMID 24078774
- ALB (albumin): ExTRI2; PMID 9093914, 36076157
- RUNX2: ExTRI2 (0 up, 8 down); PMID 21381079, 34773433, 20448405, 21029421
- APOB: ExTRI2 (0 up, 3 down); PMID 10734059, 9162741
- NOX4: ExTRI2 (3 up, 5 down); PMID 30707921, 31892280, 21147185, 21482679, 24048704, 37392558
- KRT20: ExTRI2; PMID 15111325
- DUSP4: ExTRI2 (2 up, 1 down); PMID 19525976, 19836351, 30404194
- BTG2: ExTRI2; PMID 21339742
- APEX1: ExTRI2 (1 up, 1 down); PMID 29991802, 30109782
- VDAC1: ExTRI2; PMID 26409771
- ANXA8: ExTRI2; PMID 19376120
- CEACAM3: ExTRI2; PMID 32034239, 34275797, 35251994, 29050327, 30944644, 35543090
- AQP5: ExTRI2 (1 up, 1 down); PMID 21455588, 20362698
- TTF1: ExTRI2 (1 up, 1 down); PMID 30314701, 31196060, 23157740
- USP11: ExTRI2 (1 up, 1 down); PMID 31993801
- PTPN1: ExTRI2; PMID 33093643, 23867504
- MBP: ExTRI2; PMID 31390799, 26466330
- ROMO1: ExTRI2; PMID 34956890
- RARB: ExTRI2 (3 up, 4 down); PMID 15766561, 24953041, 9774681, 25516021, 17286282
- ESR2: ExTRI2 (2 up, 1 down); PMID 21546410, 23374155, 21498706
- PIK3CA (phosphatidylinositol-4,5-bisphosphate 3-kinase catalytic subunit alpha): ExTRI2 (1 up, 1 down); PMID 20100961, 21772090, 26323931, 25153497, 24676216, 30872465, 24468202, 30268447 and 10 more
- NPEPPS: ExTRI2 (0 up, 3 down); PMID 16472761
- PSMC3: ExTRI2; PMID 10339605
- NFKBIA: ExTRI2 (1 up, 1 down); PMID 17653853, 34532135, 31497352, 23439505
- CRTC2 (CREB regulated transcription coactivator 2): ExTRI2; PMID 29358623
- ATF3: ExTRI2 (1 up, 1 down); PMID 21191795, 23989136
- BMF: ExTRI2; PMID 25686219
- MIR23C (microRNA 23c): ExTRI2 (0 up, 2 down); PMID 35406622
- MYH14: ExTRI2; PMID 8898244
- FOXO1 (forkhead box O1): ExTRI2 (4 up, 4 down); PMID 23860688, 29620175, 29533017, 35486213, 24771221, 24705809, 17536007, 25008564
- CBLB: ExTRI2 (2 up, 1 down); PMID 29972257, 32195020
- OCLN: ExTRI2 (1 up, 3 down); PMID 24854121, 21480332, 36757011, 34537318
- RACK1: ExTRI2 (1 up, 1 down); PMID 36339256, 23652202
- RHOB: ExTRI2 (3 up, 5 down); PMID 14647415, 31200451, 16278215, 12113653
- PGF: ExTRI2 (0 up, 2 down); PMID 34418751
- PML: ExTRI2 (0 up, 2 down); PMID 10576656, 23440206
- PERP: ExTRI2 (0 up, 2 down); PMID 27109096
- TP53: ExTRI2 (6 up, 11 down); PMID 33093643, 11299733, 37000353, 35474131, 12882691, 10576656, 28485157, 22244893 and 10 more
- ROS1: ExTRI2; PMID 25978031, 38054562
- SPRY2: ExTRI2 (3 up, 3 down); PMID 26026961, 27835572, 32160544, 33116878, 19364817, 19553596, 25934697, 20624167
- HPGD: ExTRI2; PMID 16818638
- TYMP: ExTRI2 (1 up, 1 down); PMID 21915635, 22966291
- CD82: ExTRI2; PMID 25912735
- ACACA: ExTRI2; PMID 37171232
- BNIP3: ExTRI2 (1 up, 2 down); PMID 24798801, 25981168
- HOXC13: ExTRI2; PMID 36869179
- SP7: ExTRI2 (0 up, 3 down); PMID 21381079
- KRT10: ExTRI2 (0 up, 3 down); PMID 9406816, 30197274, 28808357, 15304097

Targets with no sign in the literature, given a positive sign by the database's default rules (253):
- MCM8: ExTRI2; PMID 34131285
- MIR335: ExTRI2; PMID 34254585
- MIR17HG: ExTRI2; PMID 29455644
- MUSK: ExTRI2; PMID 12756238
- SPDL1: ExTRI2; PMID 27998463
- TIMP3: ExTRI2; PMID 30412601
- UBASH3B: ExTRI2; PMID 11782378
- LMO4 (LIM domain only 4): ExTRI2; PMID 23407556
- POU1F1: ExTRI2; PMID 25368255
- SOX10: ExTRI2; PMID 32757877
- PGK1: ExTRI2; PMID 30392930
- EMP1: ExTRI2; PMID 20530582
- TUFM: ExTRI2; PMID 26876213
- TOB1: ExTRI2; PMID 19491269
- GDI2: ExTRI2; PMID 23792445
- ZNF217: ExTRI2; PMID 36007218
- ENO2: ExTRI2; PMID 23953757, 35386183, 29050327
- CDKL2 (cyclin dependent kinase like 2): ExTRI2; PMID 1347529
- WNT3: ExTRI2; PMID 37486965
- MYOF: ExTRI2; PMID 23864327
- FGF7: ExTRI2; PMID 32586178
- MIR134: ExTRI2; PMID 24440911
- GAB2: ExTRI2; PMID 25029990
- PNPLA6: ExTRI2; PMID 29740279
- CD28: ExTRI2; PMID 35873032
- CC2D1A: ExTRI2; PMID 23045273
- CYP2E1 (cytochrome P450 family 2 subfamily E member 1): ExTRI2; PMID 27586651
- ERVW-1: ExTRI2; PMID 28474333
- IL1RN: ExTRI2; PMID 31298142
- GRB7: ExTRI2; PMID 8988034
- DACT2: ExTRI2; PMID 31866302
- MIRLET7C (microRNA let-7c): ExTRI2; PMID 32859639
- XPA: ExTRI2; PMID 26493720
- IRF6: ExTRI2; PMID 30545388
- NR1H3: ExTRI2; PMID 33224867
- PA2G4: ExTRI2; PMID 17266032, 23283744
- RBBP8: ExTRI2; PMID 29855336, 23407556
- HMGA1: ExTRI2; PMID 10582687
- MIR99A: ExTRI2; PMID 32859639
- HDAC3: ExTRI2; PMID 26883907
- ATG7: ExTRI2; PMID 24691646
- L1CAM: ExTRI2; PMID 33818537
- WNT4: ExTRI2; PMID 24945252
- POLR2A: ExTRI2; PMID 37279554
- GRM1: ExTRI2; PMID 30327588
- EEF1D: ExTRI2; PMID 9568107
- PVALB: ExTRI2; PMID 29774782
- UTRN: ExTRI2; PMID 27988307
- DSG3: ExTRI2; PMID 31382129
- HSP90AA1: ExTRI2; PMID 37214397, 22387988
- RNF126 (ring finger protein 126): ExTRI2; PMID 32147403
- REPS2: ExTRI2; PMID 9422736
- MIR30C1: ExTRI2; PMID 24286402
- BMP2: ExTRI2; PMID 24945252
- CCDC66: ExTRI2; PMID 29855336
- POTEF: ExTRI2; PMID 24748981
- GBP2: ExTRI2; PMID 26848767
- GABBR2: ExTRI2; PMID 28490462
- VEGFB: ExTRI2; PMID 11235991
- LRP1B: ExTRI2; PMID 36007218
- LRP1: ExTRI2; PMID 9888299
- PMEPA1: ExTRI2; PMID 25482449
- NRF1: ExTRI2; PMID 30128822, 22969147
- GHRHR: ExTRI2; PMID 8020995
- S100A9: ExTRI2; PMID 16880536
- LAMC2 (laminin subunit gamma 2): ExTRI2; PMID 37542131
- CALML3 (calmodulin like 3): ExTRI2; PMID 11426940
- PIGA: ExTRI2; PMID 21037565
- CXCL11: ExTRI2; PMID 36991099
- GNB5: ExTRI2; PMID 30892828
- MIR375: ExTRI2; PMID 29522716
- AQP2: ExTRI2; PMID 35986151
- QSOX1: ExTRI2; PMID 33770521
- CRK: ExTRI2; PMID 9642287
- IRF8: ExTRI2; PMID 25120651
- KPNA2: ExTRI2; PMID 27009856
- CLCN2: ExTRI2; PMID 11350754
- CXCL14: ExTRI2; PMID 20815772
- MCM7: ExTRI2; PMID 28032719
- TRPM2: ExTRI2; PMID 33209893
- RBM10: ExTRI2; PMID 38025811
- SKIL: ExTRI2; PMID 23178716
- PLCE1: ExTRI2; PMID 31209807
- PTPN2: ExTRI2; PMID 35154122
- SYT17: ExTRI2; PMID 28294531
- MMP12: ExTRI2; PMID 25990246
- SSTR2: ExTRI2; PMID 37758305
- MIR221: ExTRI2; PMID 24286402, 23233863
- ZFAND5: ExTRI2; PMID 27732953
- FGD6: ExTRI2; PMID 23792445
- KCNH2: ExTRI2; PMID 18617000
- HSPA1B (heat shock protein family A (Hsp70) member 1B): ExTRI2; PMID 22096546
- NOTCH4: ExTRI2; PMID 36007218
- TGFBR3: ExTRI2; PMID 30412601
- CTTN: ExTRI2; PMID 22052854, 28356423
- SLC12A8: ExTRI2; PMID 37725242
- DUSP6: ExTRI2; PMID 20579378
- A2M (alpha-2-macroglobulin): ExTRI2; PMID 9330364
- RASIP1: ExTRI2; PMID 30349386
- BRI3: ExTRI2; PMID 19401591
- LINGO2: ExTRI2; PMID 37935323
- MIR372: ExTRI2; PMID 35119030
- NRG2: ExTRI2; PMID 28922980
- TNFRSF10C: ExTRI2; PMID 28043144
- PKP3: ExTRI2; PMID 25501895
- PIK3C2A: ExTRI2; PMID 10805725
- U2AF2: ExTRI2; PMID 35764644
- SART3: ExTRI2; PMID 12582019
- KRT19: ExTRI2; PMID 33442539
- CD177: ExTRI2; PMID 15621729
- KHDRBS1: ExTRI2; PMID 16179349
- RCN1: ExTRI2; PMID 33801941
- NEAT1: ExTRI2; PMID 29138341, 32443824
- IL9 (interleukin 9): ExTRI2; PMID 36154925
- MIR378A: ExTRI2; PMID 30333883
- ZEB2: ExTRI2; PMID 23552882
- CANX: ExTRI2; PMID 23932718
- NPM1: ExTRI2; PMID 33093643
- SPDEF (SAM pointed domain containing ETS transcription factor): ExTRI2; PMID 19203193
- PAX6: ExTRI2; PMID 22553175, 23326536
- SYK: ExTRI2; PMID 32093123, 15337524
- COL1A2: ExTRI2; PMID 34168487
- BICC1: ExTRI2; PMID 35756494
- ERN2: ExTRI2; PMID 32881299
- SFPQ: ExTRI2; PMID 19439179
- CAMP: ExTRI2; PMID 25458314
- PIK3C2B (phosphatidylinositol-4-phosphate 3-kinase catalytic subunit type 2 beta): ExTRI2; PMID 10805725
- GJB1: ExTRI2; PMID 15699574
- CCS: ExTRI2; PMID 38187458
- PAEP: ExTRI2; PMID 31807071
- KCNA2: ExTRI2; PMID 9303304
- SMARCB1: ExTRI2; PMID 34876150
- ITPR3: ExTRI2; PMID 18698039
- ETV4: ExTRI2; PMID 17475671
- ABCA1 (ATP binding cassette subfamily A member 1): ExTRI2; PMID 26494466
- TNFRSF1A: ExTRI2; PMID 35372081
- RASGRP1: ExTRI2; PMID 26005835
- ARHGEF26: ExTRI2; PMID 24399467
- FST: ExTRI2; PMID 37492374
- CRKL: ExTRI2; PMID 23922113, 24944792, 24939008
- SLC25A6: ExTRI2; PMID 26883272
- GJB2: ExTRI2; PMID 28212331
- AVPR1B: ExTRI2; PMID 16720725
- IGF2BP3 (insulin like growth factor 2 mRNA binding protein 3): ExTRI2; PMID 37474008
- TAT: ExTRI2; PMID 28474333
- LINC01133: ExTRI2; PMID 33824474
- GAREM1: ExTRI2; PMID 19509291
- GPRC5D: ExTRI2; PMID 37574551
- EPN1: ExTRI2; PMID 29499765
- POLD3: ExTRI2; PMID 9518390
- MIR607: ExTRI2; PMID 37670360
- DAPP1: ExTRI2; PMID 28331001
- USP6NL: ExTRI2; PMID 11099046
- DDR1: ExTRI2; PMID 25978031
- XRCC6: ExTRI2; PMID 30968159
- ADAMTS1: ExTRI2; PMID 37372361
- CDH13: ExTRI2; PMID 23411345
- KARS1: ExTRI2; PMID 29029422
- PRKCB: ExTRI2; PMID 25366420
- MITF: ExTRI2; PMID 38007688
- SFTPD: ExTRI2; PMID 20401612
- PIGR: ExTRI2; PMID 21037565
- PSMB9: ExTRI2; PMID 27132469
- RYK: ExTRI2; PMID 37399497
- RANBP1: ExTRI2; PMID 38011756
- CDK5: ExTRI2; PMID 18391978
- KEAP1: ExTRI2; PMID 32551573, 36711936
- ING1 (inhibitor of growth family member 1): ExTRI2; PMID 17466351
- S100B: ExTRI2; PMID 19618853
- SPINK1: ExTRI2; PMID 24204699
- BRD1: ExTRI2; PMID 30254965
- PFKL: ExTRI2; PMID 34368128
- FCGR1CP: ExTRI2; PMID 21428885
- DOK1: ExTRI2; PMID 9331427
- NF2: ExTRI2; PMID 33569513
- MUTYH: ExTRI2; PMID 35269445
- KRT17: ExTRI2; PMID 22235123
- GSTP1: ExTRI2; PMID 19254954, 21711528, 26429914
- VPS37A: ExTRI2; PMID 36276496
- S100A1 (S100 calcium binding protein A1): ExTRI2; PMID 30736768
- MIR34A (microRNA 34a): ExTRI2; PMID 24981249
- AADAT: ExTRI2; PMID 33450879
- RILP: ExTRI2; PMID 31085713
- MIR373: ExTRI2; PMID 35119030
- HOXA5: ExTRI2; PMID 25875824
- IKBKE (inhibitor of nuclear factor kappa B kinase subunit epsilon): ExTRI2; PMID 27287717
- NLRX1: ExTRI2; PMID 26876213
- PPP1R1A: ExTRI2; PMID 19401591
- HLA-C: ExTRI2; PMID 27729860
- PTGES3: ExTRI2; PMID 1347529
- EHD1: ExTRI2; PMID 31740781
- ARSA: ExTRI2; PMID 36874012
- CDK7: ExTRI2; PMID 32307447
- IL12A: ExTRI2; PMID 2948960
- ANXA3: ExTRI2; PMID 20049563
- PSMB8: ExTRI2; PMID 27132469
- GPNMB: ExTRI2; PMID 29344282
- MAPT: ExTRI2; PMID 30312357
- ANXA2: ExTRI2; PMID 9230930
- SCAMP3: ExTRI2; PMID 33850265
- CA9: ExTRI2; PMID 32823915, 16512978
- TRIM16: ExTRI2; PMID 17466351
- GRIN1: ExTRI2; PMID 30298963
- SDC1: ExTRI2; PMID 34367983
- FGA: ExTRI2; PMID 31776635
- RUSC2: ExTRI2; PMID 27238570
- CDT1 (chromatin licensing and DNA replication factor 1): ExTRI2; PMID 36111743
- OXT: ExTRI2; PMID 23115185
- SUCLG1: ExTRI2; PMID 19401591
- IL1R2: ExTRI2; PMID 16880536
- RSPO1: ExTRI2; PMID 31610144
- METTL3: ExTRI2; PMID 33491264
- LOX: ExTRI2; PMID 29472856
- ELDR: ExTRI2; PMID 33860640
- MYCN: ExTRI2; PMID 33968733
- ANKS1A: ExTRI2; PMID 23825523
- RPS6KA3: ExTRI2; PMID 25855080
- SCARB1: ExTRI2; PMID 30354216
- SOS1: ExTRI2; PMID 26005835, 32752665, 32897190
- UIMC1: ExTRI2; PMID 30008919
- TAS2R63P: ExTRI2; PMID 26885448
- HBP1: ExTRI2; PMID 22944050
- DNAJC6: ExTRI2; PMID 23792445
- AMBRA1: ExTRI2; PMID 37661184
- CTNND1: ExTRI2; PMID 33112928
- MIR30B: ExTRI2; PMID 24286402
- PIK3CG: ExTRI2; PMID 36007218
- KSR1: ExTRI2; PMID 15520853
- CCDC88A: ExTRI2; PMID 22755556
- NAMPT: ExTRI2; PMID 22089115
- HOXB5: ExTRI2; PMID 30115380
- GABARAP: ExTRI2; PMID 32456010
- GATAD2B: ExTRI2; PMID 1347529
- USP22: ExTRI2; PMID 29981430
- WNT5B: ExTRI2; PMID 34367983
- CD70: ExTRI2; PMID 36720864, 36787696
- MAP3K2: ExTRI2; PMID 29358709
- ARHGAP35: ExTRI2; PMID 20579378
- MAPK13: ExTRI2; PMID 26674354
- TGIF2: ExTRI2; PMID 36647029
- HAX1: ExTRI2; PMID 23792445
- ANPEP: ExTRI2; PMID 25972070
- CCR5: ExTRI2; PMID 25103627
- IL18R1 (interleukin 18 receptor 1): ExTRI2; PMID 19082482
- E2F8: ExTRI2; PMID 25892397
- RAB5A: ExTRI2; PMID 31705388, 32125673
- XRCC5: ExTRI2; PMID 30968159
- KLF15: ExTRI2; PMID 35741065
- RBM5: ExTRI2; PMID 22882865
- CHUK: ExTRI2; PMID 28122935
- KALRN: ExTRI2; PMID 28922980
- USP13: ExTRI2; PMID 33210294
- COL3A1: ExTRI2; PMID 21514415, 34168487
